MNXR161764: Phospholipid: diacylglycerol acyltransferase (14:0/14:0/16:1(9Z))

Reaction: Phosphatidylethanolamine(16:0/16:1(9Z)) (MNXM1093846) + 1,2 ditetradecanoylglycerol (MNXM2902) = Triacylglycerol (14:0/14:0/16:1(9Z)) (MNXM1094158) + 1-hexadecanoyl-sn-glycero-3-phosphoethanolamine (MNXM32511)
Not balanced or not checked.
Compounds:
- Phosphatidylethanolamine(16:0/16:1(9Z)) (MNXM1093846; biggM:pe1601619Z)
- 1,2 ditetradecanoylglycerol (MNXM2902; chebi:83320), C31H60O5, charge 0, SMILES CCCCCCCCCCCCCC(=O)OCC(CO)OC(=O)CCCCCCCCCCCCC
- Triacylglycerol (14:0/14:0/16:1(9Z)) (MNXM1094158; biggM:tag1401401619Z)
- 1-hexadecanoyl-sn-glycero-3-phosphoethanolamine (MNXM32511; chebi:73004), C21H44NO7P, charge 0, SMILES CCCCCCCCCCCCCCCC(=O)OC[C@@H](O)COP(=O)([O-])OCC[NH3+]

The same reaction in each source database:
- BiGG PLDAGAT_MYRS_MYRS_HDE_PE_10_c (Phospholipid: diacylglycerol acyltransferase (14:0/14:0/16:1(9Z))): 1-Acyl-sn-glycero-3-phosphoethanolamine (n-C16:0) + Triacylglycerol (14:0/14:0/16:1(9Z)) = 1,2-Diacyl-sn-glycerol (ditetradecanoyl, n-C14:0) + Phosphatidylethanolamine(16:0/16:1(9Z))
